Exchange reaction in Komagataella phaffii GS115
Subsystem of OptFlux repository model iLC915, a genome-scale metabolic model of Komagataella phaffii GS115. It holds 57 reactions and 1 gene.

1. Uptake of myo-inositol (r1152)
   → myo-Inositol_C6H12O6  (cytoplasm)
   Genes: PAS_chr2-1_0489

Boundary reactions, extracellular, enters the system: Thiamin_C12H17N4OS; alpha,alpha-Trehalose_C12H22O11; Methanol_CH4O; NH3_NH3; Mannitol_C6H14O6; Oxygen_O2; Sulfate_H2SO4; Pyruvate_C3H4O3; Orthophosphate_H3PO4; (9Z)-Octadecenoic acid_C18H34O2; Sulfur_S; D-Sorbitol_C6H14O6; beta-D-Fructose_C6H12O6; Formate; alpha-D-Glucose_C6H12O6; Fe2+_Fe; Glycerol_C3H8O3; Cellobiose_C12H22O11; Biotin_C10H16N2O3S; Chitin; (R)-Lactate_C3H6O3; Acetate_C2H4O2; (S)-Lactate_C3H6O3; Acyl-carrier protein_HSR; (S)(+)-Allantoin_C4H6N4O3.

Boundary reactions, extracellular, both ways: L-Threonine_C4H9NO3; L-Tryptophan_C11H12N2O2; L-Tyrosine_C9H11NO3; L-Valine_C5H11NO2; L-Leucine_C6H13NO2; L-Lysine_C6H14N2O2; L-Methionine_C5H11NO2S; H2O_H2O; L-Histidine_C6H9N3O2; L-Isoleucine_C6H13NO2; L-Serine_C3H7NO3; L-Proline_C5H9NO2; L-Phenylalanine_C9H11NO2; L-Ornithine_C5H12N2O2; L-Glutamine_C5H10N2O3; L-Alanine_C3H7NO2; Ethanol_C2H6O; L-Glutamate_C5H9NO4; Glycine_C2H5NO2; L-Aspartate_C4H7NO4; L-Asparagine_C4H8N2O3; L-Cysteine_C3H7NO2S; L-Alanine_C3H7NO2; L-Arginine_C6H14N4O2.

Boundary reactions, extracellular, leaves the system: Urea_CH4N2O; Biomass; CO2_CO2; D-Arabitol.

Boundary reactions, cytoplasm, leaves the system: Protein.

Boundary reactions, cytoplasm, enters the system: Carnitine_C7H16NO3; CoA_C21H36N7O16P3S.